Diquat
Sus scrofa, Comparative Toxicogenomics Database, MeSH D004178

Diquat results in decreased expression of protein:
- CLDN1, CLDN3, CLDN4, TJP1, TJP2, TJP3 (PMID 26338884)

Diquat results in decreased expression of mRNA:
- CAT, GPX1, NFE2L2, SOD1 (PMID 32280687)
- GPX4 (PMID 38567716)

Diquat results in increased expression of protein:
- DDIT3, HSPA5 (PMID 38567716)
- OCLN (PMID 26338884)

Diquat results in increased expression of mRNA:
- IL1B, TNF (PMID 32280687)
- TDO2 (PMID 22558963)

Diquat results in increased phosphorylation of protein:
- EIF2AK3, EIF2S1 (PMID 38567716)

Diquat affects the activity of protein:
- CAT (PMID 22558963)

Diquat results in decreased activity of protein:
- CAT (PMID 38567716)

Diquat results in increased activity of protein:
- GPT (PMID 38567716)

Interactions in context:
- 3-(2,4-dichloro-5-methoxyphenyl)-2-sulfanyl-4(3H)-quinazolinone inhibits the reaction [Diquat results in decreased activity of CAT protein] (PMID 38567716)
- [Zinc binds to alpha-hydroxy-gamma-methylmercaptobutyric acid] inhibits the reaction [Diquat results in decreased expression of CAT mRNA] (PMID 32280687)
- Amino Acids inhibits the reaction [Diquat results in decreased expression of CLDN3 protein] (PMID 26338884)
- Amino Acids inhibits the reaction [Diquat results in decreased expression of CLDN4 protein] (PMID 26338884)
- 3-(2,4-dichloro-5-methoxyphenyl)-2-sulfanyl-4(3H)-quinazolinone inhibits the reaction [Diquat results in decreased expression of GPX1 mRNA] (PMID 38567716)
- [Zinc binds to alpha-hydroxy-gamma-methylmercaptobutyric acid] inhibits the reaction [Diquat results in decreased expression of GPX1 mRNA] (PMID 32280687)
- Zinc Sulfate inhibits the reaction [Diquat results in decreased expression of GPX1 mRNA] (PMID 32280687)
- 3-(2,4-dichloro-5-methoxyphenyl)-2-sulfanyl-4(3H)-quinazolinone inhibits the reaction [Diquat results in decreased expression of GPX4 mRNA] (PMID 38567716)
- Carbonyl Cyanide m-Chlorophenyl Hydrazone promotes the reaction [Diquat results in decreased expression of GPX4 mRNA] (PMID 38567716)
- [Zinc binds to alpha-hydroxy-gamma-methylmercaptobutyric acid] inhibits the reaction [Diquat results in increased expression of IL1B mRNA] (PMID 32280687)
- Zinc Sulfate inhibits the reaction [Diquat results in increased expression of IL1B mRNA] (PMID 32280687)
- [Zinc binds to alpha-hydroxy-gamma-methylmercaptobutyric acid] inhibits the reaction [Diquat results in decreased expression of NFE2L2 mRNA] (PMID 32280687)
- Zinc Sulfate inhibits the reaction [Diquat results in decreased expression of NFE2L2 mRNA] (PMID 32280687)
- 3-(2,4-dichloro-5-methoxyphenyl)-2-sulfanyl-4(3H)-quinazolinone inhibits the reaction [Diquat results in decreased expression of SOD1 mRNA] (PMID 38567716)
- [Zinc binds to alpha-hydroxy-gamma-methylmercaptobutyric acid] inhibits the reaction [Diquat results in decreased expression of SOD1 mRNA] (PMID 32280687)
- Zinc Sulfate inhibits the reaction [Diquat results in decreased expression of SOD1 mRNA] (PMID 32280687)
- Amino Acids inhibits the reaction [Diquat results in decreased expression of TJP2 protein] (PMID 26338884)
- Amino Acids inhibits the reaction [Diquat results in decreased expression of TJP3 protein] (PMID 26338884)
- [Zinc binds to alpha-hydroxy-gamma-methylmercaptobutyric acid] inhibits the reaction [Diquat results in increased expression of TNF mRNA] (PMID 32280687)
- Zinc Sulfate inhibits the reaction [Diquat results in increased expression of TNF mRNA] (PMID 32280687)

Effects on cell and tissue processes:
- 3-(2,4-dichloro-5-methoxyphenyl)-2-sulfanyl-4(3H)-quinazolinone inhibits the reaction [[Diquat affects ATP metabolic process] which results in decreased abundance of Adenosine Triphosphate], in Intestines, Cell Line (PMID 38567716)
- Diquat affects ATP metabolic process, in Intestines, Cell Line (PMID 38567716)
- [Diquat affects ATP metabolic process] which results in decreased abundance of Adenosine Triphosphate, in Intestines, Cell Line (PMID 38567716)
- Diquat results in decreased cell population proliferation, in Intestinal Mucosa, Cell Line (PMID 26338884)
- Diquat results in decreased cell redox homeostasis, in Serum (PMID 32280687)
- [Diquat results in decreased cell redox homeostasis] which results in decreased abundance of Antioxidants, in Serum (PMID 32280687)
- [Zinc binds to alpha-hydroxy-gamma-methylmercaptobutyric acid] inhibits the reaction [Diquat results in decreased cell redox homeostasis], in Serum (PMID 32280687)
- [Zinc binds to alpha-hydroxy-gamma-methylmercaptobutyric acid] inhibits the reaction [[Diquat results in decreased cell redox homeostasis] which results in decreased abundance of Antioxidants], in Serum (PMID 32280687)
- Diquat results in decreased cellular metabolic process, in Intestines, Cell Line (PMID 38567716)
- Diquat results in decreased glutathione peroxidase activity, in Serum (PMID 38567716)
- Diquat results in decreased intestinal epithelial structure maintenance, in Jejunum (PMID 32280687)
- Diquat results in increased L-aspartate:2-oxoglutarate aminotransferase activity, in Serum (PMID 38567716)
- 3-(2,4-dichloro-5-methoxyphenyl)-2-sulfanyl-4(3H)-quinazolinone inhibits the reaction [[Diquat results in increased lipid oxidation] which results in increased abundance of Malondialdehyde], in Intestines, Cell Line (PMID 38567716)
- Carbonyl Cyanide m-Chlorophenyl Hydrazone promotes the reaction [[Diquat results in increased lipid oxidation] which results in increased abundance of Malondialdehyde], in Intestines, Cell Line (PMID 38567716)
- Diquat results in increased lipid oxidation, in Serum (PMID 32280687, 38567716)
- Diquat results in increased lipid oxidation, in Intestines, Cell Line (PMID 38567716)
- [Diquat results in increased lipid oxidation] which results in increased abundance of Malondialdehyde, in Serum (PMID 32280687, 38567716)
- [Diquat results in increased lipid oxidation] which results in increased abundance of Malondialdehyde, in Intestines, Cell Line (PMID 38567716)
- 3-(2,4-dichloro-5-methoxyphenyl)-2-sulfanyl-4(3H)-quinazolinone inhibits the reaction [[Diquat results in decreased mitochondrion organization] which results in increased mitochondria-associated endoplasmic reticulum membrane], in Intestines, Cell Line, Mitochondria (PMID 38567716)
- Carbonyl Cyanide m-Chlorophenyl Hydrazone promotes the reaction [[Diquat results in decreased mitochondrion organization] which results in increased mitochondria-associated endoplasmic reticulum membrane], in Intestines, Cell Line, Mitochondria (PMID 38567716)
- [Diquat results in decreased mitochondrion organization] which results in increased mitochondria-associated endoplasmic reticulum membrane, in Intestines, Cell Line, Mitochondria (PMID 38567716)
- Diquat results in increased mitochondria-associated endoplasmic reticulum membrane, in Jejunum, Mitochondria (PMID 38567716)
- Diquat results in decreased mitochondrion organization, in Jejunum, Mitochondria (PMID 38567716)
- Diquat results in decreased mitochondrion organization, in Intestines, Cell Line, Mitochondria (PMID 38567716)
- [Diquat results in decreased mitochondrion organization] which results in increased vacuole organization, in Jejunum, Mitochondria (PMID 38567716)
- 3-(2,4-dichloro-5-methoxyphenyl)-2-sulfanyl-4(3H)-quinazolinone inhibits the reaction [Diquat results in decreased NADH dehydrogenase (ubiquinone) activity], in Intestines, Cell Line, Mitochondria (PMID 38567716)
- Diquat results in decreased NADH dehydrogenase (ubiquinone) activity, in Intestines, Cell Line, Mitochondria (PMID 38567716)
- Diquat results in increased negative regulation of glutathione peroxidase activity, in Serum (PMID 32280687)
- [Zinc binds to alpha-hydroxy-gamma-methylmercaptobutyric acid] inhibits the reaction [Diquat results in increased negative regulation of glutathione peroxidase activity], in Serum (PMID 32280687)
- Zinc Sulfate inhibits the reaction [Diquat results in increased negative regulation of glutathione peroxidase activity], in Serum (PMID 32280687)
- Diquat results in increased negative regulation of multicellular organism growth, in Body Regions (PMID 32280687)
- Amino Acids inhibits the reaction [Diquat results in increased positive regulation of cell death], in Intestinal Mucosa, Cell Line (PMID 26338884)
- Diquat results in increased positive regulation of cell death, in Intestinal Mucosa, Cell Line (PMID 26338884)
- Amino Acids inhibits the reaction [Diquat results in decreased positive regulation of cell population proliferation], in Intestinal Mucosa, Cell Line (PMID 26338884)
- Diquat results in decreased positive regulation of intestinal epithelial structure maintenance, in Intestinal Mucosa, Cell Line (PMID 26338884)
- [Diquat results in decreased positive regulation of intestinal epithelial structure maintenance] which results in increased transepithelial transport, in Intestinal Mucosa, Cell Line (PMID 26338884)
- 3-(2,4-dichloro-5-methoxyphenyl)-2-sulfanyl-4(3H)-quinazolinone inhibits the reaction [[Diquat results in increased reactive oxygen species metabolic process] which results in increased abundance of Reactive Oxygen Species], in Intestines, Cell Line, Mitochondria (PMID 38567716)
- Carbonyl Cyanide m-Chlorophenyl Hydrazone promotes the reaction [[Diquat results in increased reactive oxygen species metabolic process] which results in increased abundance of Reactive Oxygen Species], in Intestines, Cell Line, Mitochondria (PMID 38567716)
- Diquat results in increased reactive oxygen species metabolic process, in Intestines, Cell Line (PMID 38567716)
- Diquat results in increased reactive oxygen species metabolic process, in Jejunum, Mitochondria (PMID 38567716)
- [Diquat results in increased reactive oxygen species metabolic process] which results in increased abundance of Reactive Oxygen Species, in Intestines, Cell Line, Mitochondria (PMID 38567716)
- [Diquat results in increased reactive oxygen species metabolic process] which results in increased abundance of Reactive Oxygen Species, in Jejunum, Mitochondria (PMID 38567716)
- 3-(2,4-dichloro-5-methoxyphenyl)-2-sulfanyl-4(3H)-quinazolinone inhibits the reaction [Diquat affects regulation of mitochondrial membrane potential], in Intestines, Cell Line, Mitochondria (PMID 38567716)
- Diquat affects regulation of mitochondrial membrane potential, in Intestines, Cell Line, Mitochondria (PMID 38567716)
- Diquat affects regulation of mitochondrial membrane potential, in Jejunum, Mitochondria (PMID 38567716)
- 3-(2,4-dichloro-5-methoxyphenyl)-2-sulfanyl-4(3H)-quinazolinone inhibits the reaction [Diquat results in decreased succinate dehydrogenase (ubiquinone) activity], in Intestines, Cell Line, Mitochondria (PMID 38567716)
- Carbonyl Cyanide m-Chlorophenyl Hydrazone promotes the reaction [Diquat results in decreased succinate dehydrogenase (ubiquinone) activity], in Intestines, Cell Line, Mitochondria (PMID 38567716)
- Diquat results in decreased succinate dehydrogenase (ubiquinone) activity, in Intestines, Cell Line, Mitochondria (PMID 38567716)
- 3-(2,4-dichloro-5-methoxyphenyl)-2-sulfanyl-4(3H)-quinazolinone inhibits the reaction [Diquat results in decreased superoxide dismutase activity], in Intestines, Cell Line (PMID 38567716)
- Carbonyl Cyanide m-Chlorophenyl Hydrazone promotes the reaction [Diquat results in decreased superoxide dismutase activity], in Intestines, Cell Line (PMID 38567716)
- Diquat results in decreased superoxide dismutase activity, in Serum (PMID 38567716)
- Diquat results in decreased superoxide dismutase activity, in Intestines, Cell Line (PMID 38567716)
- 3-(2,4-dichloro-5-methoxyphenyl)-2-sulfanyl-4(3H)-quinazolinone inhibits the reaction [[Diquat results in increased transepithelial transport] which results in increased transport of fluorescein isothiocyanate dextran], in Intestines, Cell Line (PMID 38567716)
- Diquat results in increased transepithelial transport, in Intestines, Cell Line (PMID 38567716)
- [Diquat results in increased transepithelial transport] which results in increased transport of fluorescein isothiocyanate dextran, in Intestines, Cell Line (PMID 38567716)
- 3-(2,4-dichloro-5-methoxyphenyl)-2-sulfanyl-4(3H)-quinazolinone inhibits the reaction [Diquat results in decreased ubiquinol-cytochrome-c reductase activity], in Intestines, Cell Line, Mitochondria (PMID 38567716)
- Diquat results in decreased ubiquinol-cytochrome-c reductase activity, in Intestines, Cell Line, Mitochondria (PMID 38567716)
